MNXR202468: reaction in the MetaNetX namespace

Reaction: 5-hydroxy-3-methylfuran-2(5H)-one (MNXM1150866) + (-)-2'-epi-GR24 ABC-rings (MNXM1379447) = (-)-2'-epi-GR24 (MNXM1372364) + H2O (WATER)
Mass and charge balanced.

The same reaction in each source database:
- Rhea 76507: (-)-2'-epi-GR24 + H2O = (-)-2'-epi-GR24 ABC-rings + 5-hydroxy-3-methylfuran-2(5H)-one
